Compound: Chromafenozide
KEGG compound C18515

## Properties
  Formula: C24H30N2O3
  Exact mass: 394.2256
  Mol weight: 394.5066

## Classification
  Pesticides > Pesticides > Insect growth regulators > Moulting hormone agonists

## Cross-references
  CAS: 143807-66-3
  PubChem: 124489189
  ChEBI: 38450
